CDP-archaeol biosynthesis (MetaCyc pathway)

8 reactions in ModelSEED biochemistry, ordered through shared intermediates.

1. NAD + DL-Glyceryl 1-phosphate <=> NADH + H+ + Glycerone-phosphate
  sn-Glycerol-1-phosphate:NAD 2-oxidoreductase, rxn15545; EC 1.1.1.261; dG'0 5.6 +/- 1.0 kcal/mol (openTECR)
2. NADP + DL-Glyceryl 1-phosphate <=> NADPH + H+ + Glycerone-phosphate
  sn-Glycerol-1-phosphate:NADP 2-oxidoreductase, rxn15546; EC 1.1.1.261; dG'0 5.9 +/- 0.4 kcal/mol (eQuilibrator)
3. DL-Glyceryl 1-phosphate + NAD-P-OR-NOP <=> H+ + Glycerone-phosphate + NADH-P-OR-NOP
  sn-glycerol-1-phosphate:NAD+ oxidoreductase, rxn16873; EC 1.1.1.261
4. Geranylgeranyl diphosphate + DL-Glyceryl 1-phosphate <=> PPi + sn-3-O-(geranylgeranyl)glyceryl 1-phosphate
  prenyltransferase, rxn17641; EC 2.5.1.41
5. Geranylgeranyl diphosphate + sn-3-O-(geranylgeranyl)glyceryl 1-phosphate <=> PPi + 2,3-Bis-O-(geranylgeranyl)glycerol 1-phosphate
  geranylgeranyloxyglycerol phosphate geranylgeranyltransferase, rxn17642; EC 2.5.1.42
6. CTP + H+ + 2,3-Bis-O-(geranylgeranyl)glycerol 1-phosphate <=> PPi + CDP-2,3-bis-O-(geranylgeranyl)-sn-glycerol
  CTP:2,3-bis-O-(geranylgeranyl)-sn-glycerol-1-phosphate cytidylyltransferase, rxn14345; EC 2.7.7.67; dG'0 -3.0 +/- 0.5 kcal/mol (eQuilibrator)
7. CTP + H+ + 2,3-Bis-(O-phytanyl)-sn-glycerol 1-phosphate <=> PPi + CDP-2,3-bis-O-(phytanyl)-sn-glycerol
  unnamed reaction, rxn44084; EC 2.7.7.67; dG'0 -3.0 +/- 0.5 kcal/mol (eQuilibrator)
8. 16 Oxidized-ferredoxins + 2,3-Bis-(O-phytanyl)-sn-glycerol 1-phosphate <=> 16 H+ + 2,3-Bis-O-(geranylgeranyl)glycerol 1-phosphate + 16 Reduced-ferredoxins
  unnamed reaction, rxn45744

Classes: Phospholipid Biosynthesis; Fatty Acid and Lipid Biosynthesis

Contained in: archaetidylinositol biosynthesis; archaetidylserine and archaetidylethanolamine biosynthesis; Methanobacterium thermoautotrophicum biosynthetic metabolism